An enzyme class
Reactions measured:
- 2,3-Dihydroxy-3-methylbutanoate <-> H2O + alpha-Ketovaline
- (R)-2,3-Dihydroxy-3-methylbutanoate <-> H2O + alpha-Ketovaline
- (R)-2,3-Dihydroxy-3-methylpentanoate <-> H2O + (R)-2-Oxo-3-methylpentanoate
- Threonate <-> H2O + 4-Hydroxy-2-oxobutanoic acid
- D-Erythronic acid <-> H2O + 4-Hydroxy-2-oxobutanoic acid

EC 4.2.1.9, dihydroxy-acid dehydratase (SABIO-RK enzyme)
Other names: alpha,beta-dihydroxyacid dehydratase; 2,3-dihydroxy-3-methylbutanoate hydro-lyase (3-methyl-2-oxobutanoate-forming); acetohydroxyacid dehydratase; 2,3-dihydroxyisovalerate dehydratase; alpha,beta-dihydroxyisovalerate dehydratase; dihydroxy acid dehydrase; DHAD; 2,3-dihydroxy-acid hydro-lyase
Class: Lyases > Carbon-oxygen lyases > Hydro-lyases